tnnt2c (ZFIN:ZDB-GENE-030520-1)
GO-CAM causal activity model. Organism: Danio rerio.

Annotated activities:
- tnnt2c acts causally upstream of or within sarcomere organization [genetic interaction: PMID 21245197]